Organism: Escherichia coli
Category: Protein Pathway / Gene Regulatory; Cellular Response

Description:
The aroF-tyrA operon in E. coli contains two genes that encode proteins involved in chorismate biosynthesis and L-tyrosine biosynthesis respectively. The operon is activated by the redox-sensitive transcriptional activator SoxR, which binds to the promoter region of the operon and when the bacteria is experiencing oxidative stress, it can activate transcription of the operon. The operon can also be repressed by the binding of the transcriptional regulatory protein TyrR. When L-tyrosine levels in the cell are high enough, it can bind to the TyrR protein, forming an active regulatory protein. This can then bind to the promoter region at several different locations, inhibiting transcription of the operon. The first gene in the operon, aroF, encodes a Tyr-sensitive phospho-2-dehydro-3-deoxyheptonate aldolase (DAHP synthase). This enzyme catalyzes the condensation reaction of D-erythrose 4-phosphate (E4P) and phosphoenolpyruvate (PEP) into 3-deoxy-D-arabino-heptulosonate-7-phosphate (DAHP). This reaction is the first step in the chorismate biosynthesis pathway, an important compound for bacterial biochemical processes. The second gene, tyrA, encodes the T-protein, an enzyme that catalyzees the formation of prephenate from chorismate. This reaction is a part of the L-tyrosine biosynthesis pathway.

Reactions:
1. RNA polymerase sigma 70 (rpoC, rpoB, rpoA, rpoD) => RNA polymerase sigma 70 (rpoC, rpoB, rpoA, rpoD) (the change is not specified)
2. RNA polymerase sigma 70 (rpoC, rpoB, rpoA, rpoD) => Promoter + RNA polymerase sigma 70 (rpoC, rpoB, rpoA, rpoD)

Proteins:
DNA-directed RNA polymerase subunit beta (rpoB, P0A8V2); DNA-directed RNA polymerase subunit beta' (rpoC, P0A8T7); RNA polymerase, sigma 70 (sigma D) factor (rpoD, P00579); DNA-directed RNA polymerase subunit alpha (rpoA, P0A7Z4)

References:
PMID 3041242, PMID 2857723, PMID 3001025, PMID 6146618, PMID 6396419, PMID 9205837, PMID 9278503, PMID 3001057, PMID 9097039

Pathway: Operon: Biosynthesis of Aromatic Amino Acids (SMP0002212, PW002280)